LY 215840
Homo sapiens, Comparative Toxicogenomics Database, MeSH C074025

Interactions in context:
- LY 215840 inhibits the reaction [Paroxetine results in increased expression of IL10 mRNA] (PMID 32020710)
- LY 215840 inhibits the reaction [Paroxetine results in increased expression of IL10 protein] (PMID 32020710)
- LY 215840 inhibits the reaction [Paroxetine results in decreased expression of IL17A protein] (PMID 32020710)
- LY 215840 promotes the reaction [Paroxetine results in increased expression of JAK2 mRNA] (PMID 32020710)
- LY 215840 promotes the reaction [Paroxetine results in increased expression of STAT3 mRNA] (PMID 32020710)
- LY 215840 inhibits the reaction [Paroxetine results in decreased expression of TNF protein] (PMID 32020710)
